Hydrogen
Organism: Homo sapiens

Receptors in cell-cell communication lists:
- GPR132 (Probable G protein-coupled receptor 132): listed by MetaLinksDB; metabolite binding; score 900
- GPR4 (G protein-coupled receptor 4): listed by MetaLinksDB; metabolite binding; score 941; score 936
- GPR65 (G protein-coupled receptor 65): listed by MetaLinksDB; metabolite binding; score 900
- GPR68 (G protein-coupled receptor 68): listed by MetaLinksDB; metabolite binding; score 949; score 943
- HTR2B (5-hydroxytryptamine receptor 2B): listed by MetaLinksDB; metabolite binding; score 937
- HTR2C (5-hydroxytryptamine receptor 2C): listed by MetaLinksDB; metabolite binding; score 932
- TLR7 (Toll-like receptor 7): listed by MetaLinksDB; metabolite activation; score 900
- TLR9 (Toll-like receptor 9): listed by MetaLinksDB; metabolite activation; score 900